Reaction: H2O + O-Phospho-L-serine <-> Phosphate + L-Serine (SABIO-RK)

Escherichia coli: phosphoserine phosphatase (EC 3.1.3.3), serB (P0AGB0). Source: Kinetic modeling of metabolic pathways: application to serine biosynthesis (PMID 23417802).
  O-Phospho-L-serine + H2O => L-Serine + Phosphate; concentration(L-Serine) 0.0049 M, concentration(O-Phospho-L-serine) 9e-05 M, concentration(unknown compound) 0.00025 M, Km(L-Serine) 0.00015 M, Km(O-Phospho-L-serine) 1.5e-06 M, kcat 1.43 s^-1
Rattus norvegicus: phosphoserine phosphatase (EC 3.1.3.3), Psph (Q5M819). Source: Phosphoserine phosphatase distribution in normal and neoplastic rat tissues (PMID 4307821).
  H2O + O-Phospho-L-serine => Phosphate + L-Serine; tissue liver; pH 6.2, 37 °C; concentration(O-Phospho-L-serine) 0 to 0.005 M, Km(O-Phospho-L-serine) 5e-05 M, specific enz. activity 5.017e-09 mol s^-1 g^-1
  H2O + O-Phospho-L-serine => Phosphate + L-Serine; tissue breast cancer cell; pH 6.2, 37 °C; Km(O-Phospho-L-serine) 5.6e-05 M, concentration(O-Phospho-L-serine) 0 to 0.005 M
  H2O + O-Phospho-L-serine => L-Serine + Phosphate; tissue breast cancer cell; rate law Product inhibition; pH 6.2, 37 °C; Ki(L-Serine) 0.0003 M, concentration(O-Phospho-L-serine) 0 to 0.005 M, concentration(L-Serine) 0.01 M
  O-Phospho-L-serine + H2O => Phosphate + L-Serine; tissue liver; rate law Product inhibition; pH 6.2, 37 °C; concentration(L-Serine) 0.01 M, concentration(O-Phospho-L-serine) 0 to 0.005 M, Ki(L-Serine) 0.0003 M
Thermus thermophilus: phosphoserine phosphatase (EC 3.1.3.3), TT_C1695 (Q72H00). Source: Discovery and analysis of a novel type of the serine biosynthetic enzyme phosphoserine phosphatase in Thermus thermophilus (PMID 30430741).
  O-Phospho-L-serine + H2O => L-Serine + Phosphate; cofactor Mg2+; recombinant; 70 °C; kcat 1506 s^-1, concentration(unknown compound) 2e-05 to 4e-05 mg/ml, concentration(O-Phospho-L-serine) 0 to 0.02 M, concentration(Mg2+) 0.001 M, Vmax 0.00055 M s^-1 g^-1, Km(O-Phospho-L-serine) 0.00025 M